MAGIX (Homo sapiens): relations recorded in Comparative Toxicogenomics Database

MAGIX is affected by 2,3,7,8-tetrachlorodibenzodioxine [PMID 21296121]; Arsenic [PMID 21291286]; N(alpha)-methyl-L-tryptophan [PMID 31054353]; acrylamide [PMID 32763439]; benzo[a]pyrene [PMID 27901495, 32234424]; cinnamaldehyde [PMID 19524605]; iron dichloride [PMID 35984750]; lead(0) [PMID 19921347]; methotrexate [PMID 24449571]; methyl methanesulfonate [PMID 23649840]; niclosamide [PMID 36318118]; sunitinib [PMID 31533062].